MNXR189234: N2-citryl-N6-acetyl-N6-hydroxy-L-lysine:N6-acetyl-N6-hydroxy-L-lysine ligase (AMP-forming)

Reaction: Aerobactin + diphosphate + AMP = N(6)-acetyl-N(6)-hydroxy-L-lysine + ATP + N(2)-citryl-N(6)-acetyl-N(6)-hydroxy-L-lysine
Not balanced or not checked.
Compounds:
- Aerobactin (MNXM1101940; seedM:cpd03294), C22H33FeN4O13, charge -3, SMILES CC(=O)N(O)CCCC[C@H](NC(=O)CC(O)(CC(=O)N[C@@H](CCCCN(O)C(C)=O)C(=O)[O-])C(=O)[O-])C(=O)[O-].[Fe]
- diphosphate (MNXM11; chebi:33019), HO7P2, charge -3, SMILES [H]OP(=O)([O-])OP(=O)([O-])[O-]
- AMP (MNXM728294; chebi:456215), C10H12N5O7P, charge -2, SMILES NC1=NC=NC2=C1N=CN2[C@@H]1O[C@H](COP(=O)([O-])[O-])[C@@H](O)[C@H]1O
- N(6)-acetyl-N(6)-hydroxy-L-lysine (MNXM2135; chebi:58122), C8H16N2O4, charge 0, SMILES CC(=O)N(O)CCCC[C@H]([NH3+])C(=O)[O-]
- ATP (MNXM3; chebi:30616), C10H12N5O13P3, charge -4, SMILES NC1=NC=NC2=C1N=CN2[C@@H]1O[C@H](COP(=O)([O-])OP(=O)([O-])OP(=O)([O-])[O-])[C@@H](O)[C@H]1O
- N(2)-citryl-N(6)-acetyl-N(6)-hydroxy-L-lysine (MNXM62890; chebi:63796), C14H19N2O10, charge -3, SMILES CC(=O)N(O)CCCC[C@H](NC(=O)CC(O)(CC(=O)[O-])C(=O)[O-])C(=O)[O-]
EC numbers: 6.3.2.39 (aerobactin synthase)

The same reaction in each source database:
- ModelSEED rxn40000 (N2-citryl-N6-acetyl-N6-hydroxy-L-lysine:N6-acetyl-N6-hydroxy-L-lysine ligase (AMP-forming)): ATP + N6-Acetyl-N6-hydroxylysine + N1-citryl-N6-acetyl-N6-hydroxy-L-lysine = PPi + AMP + 2 H+ + Aerobactin
